Reaction: ethanolamine + 1-octadecanoyl-2-(9Z-octadecenoyl)-sn-glycero-3-phospho-L-serine = 1-octadecanoyl-2-(9Z-octadecenoyl)-sn-glycero-3-phosphoethanolamine + L-serine
Mass and charge balanced.

The same reaction in each source database:
- Rhea: 1-octadecanoyl-2-(9Z-octadecenoyl)-sn-glycero-3-phosphoethanolamine + L-serine = 1-octadecanoyl-2-(9Z-octadecenoyl)-sn-glycero-3-phospho-L-serine + ethanolamine
- ModelSEED: L-Serine + 1-18:0-2-18:1-phosphatidylethanolamine = Aminoethanol + 1-18:0-2-18:1-phosphatidylserine

Names: L-serine-phosphatidylethanolamine phosphatidyltransferase; L-1-phosphatidylethanolamine:L-serine phosphatidyltransferase; PTDSS2 (gene name); RXN-1382.c.metaexp.CPD-8289_CPD-8336; phosphatidylserine synthase 2; serine-exchange enzyme II; RXN-1382.e.metaexp.CPD-8289_CPD-8336
EC numbers: 2.7.8.29 (L-serine-phosphatidylethanolamine phosphatidyltransferase)
Source identifiers: Rhea 40795, ModelSEED rxn23681, ModelSEED rxn37200
MetaNetX MNXR167872
